EC 3.4.22.B31: calpain 11 (BRENDA)
Reaction: broad endopeptidase specificity
Class: Hydrolases > Acting on peptide bonds (peptidases) > Cysteine endopeptidases
Synonyms: calcium-activated neutral proteinase 11, calpain 11, calpain-11, CANP 11, CAPN11

Protein:
- CAPN11 (Q9UMQ6); Homo sapiens [Boeckmann 2003, Strausberg R.L.; Feingold E.A.; Grouse L.H.; Derge J.G.; et al. 2002, Dear 1999]
- D2IKJ6 (Atlantic halibut); Hippoglossus hippoglossus [Macqueen 2010]

Natural substrates and products:
- peptide + H2O -> hydrolyzed peptide (the enzyme catalyzes limited proteolysis of substrates involved in cytoskeletal remodelling and signal transduction); Homo sapiens [Boeckmann 2003]

Substrates and products:
- peptide + H2O -> hydrolyzed peptide; Homo sapiens [Boeckmann 2003]

Metals and ions:
- Ca2+ (contains 2 EF-hand calcium-binding domains); Homo sapiens [Boeckmann 2003]

Expression:
- down-regulated (calpain-11 transcript levels are lowest at maximal fasting before being strongly (about 3.3fold) constitutively upregulated with subsequent refeeding); Hippoglossus hippoglossus [Macqueen 2010]

Localisation:
- intracellular; Homo sapiens [Dear 1999]

Source tissue:
- brain; Homo sapiens [Strausberg R.L.; Feingold E.A.; Grouse L.H.; Derge J.G.; et al. 2002]
- eye; Hippoglossus hippoglossus [Macqueen 2010]
- gill (weak expression); Hippoglossus hippoglossus [Macqueen 2010]
- heart ventricle; Hippoglossus hippoglossus [Macqueen 2010]
- liver; Hippoglossus hippoglossus [Macqueen 2010]
- mammary gland (weak activity); Homo sapiens [Dear 1999]
- ovary; Hippoglossus hippoglossus [Macqueen 2010]
- skeletal muscle; Hippoglossus hippoglossus [Macqueen 2010]
- skin (weakest expression); Hippoglossus hippoglossus [Macqueen 2010]
- spleen; Hippoglossus hippoglossus [Macqueen 2010]
- stomach; Hippoglossus hippoglossus [Macqueen 2010]
- testis (highest expression in); Homo sapiens [Dear 1999]
- thymus (weak activity); Homo sapiens [Dear 1999]

Names used:
- calpain-11; Hippoglossus hippoglossus [Macqueen 2010]

References:
[Boeckmann 2003] Boeckmann, B.; Bairoch, A.; Apweiler, R.; Blatter, M.C.; Estreicher, A.; Gasteiger, E.; Martin M.J.; Michoud, K.; O'Donovan, C.; Phan, I.; Pilbout, S.; Schneider, M. The SWISS-PROT protein knowledgebase and its supplement TrEMBL (2003), Nucleic Acids Res., 31, 365-370.
[Strausberg R.L.; Feingold E.A.; Grouse L.H.; Derge J.G.; et al. 2002] Strausberg R.L.; Feingold E.A.; Grouse L.H.; Derge J.G.; et al. Generation and initial analysis of more than 15,000 full-length human and mouse cDNA sequences (2002), Proc. Natl. Acad. Sci. USA, 99, 16899-16903.
[Dear 1999] Dear, T.N.; Moller, A.; Boehm, T. CAPN11: a calpain with high mRNA levels in testis and located on chromosome 6 (1999), Genomics, 59, 243-247.
[Macqueen 2010] Macqueen, D.J.; Meischke, L.; Manthri, S.; Anwar, A.; Solberg, C.; Johnston, I.A. Characterisation of capn1, capn2-like, capn3 and capn11 genes in Atlantic halibut (Hippoglossus hippoglossus L.): Transcriptional regulation across tissues and in skeletal muscle at distinct nutritional states (2010), Gene, 453, 45-58.